Published model T_Maritima: Aminosugar metabolism
Organism: Thermotoga maritima MSB8
1 reaction and 1 gene.
The model file names no subsystems; reactions are grouped by the subsystem or pathway that their identifiers have in BiGG, VMH, KEGG or MetaCyc, so a group may be only a fragment of its pathway.

reaction | equation | compartment | EC | gene rule | PMID
UDP-N-acetylglucosamine 1-carboxyvinyltransferase reversible | Phosphoenolpyruvate + UDP-N-acetyl-D-glucosamine <-> Phosphate + UDP-N-acetyl-3-O-(1-carboxyvinyl)-D-glucosamine | cytoplasm | 2.5.1.7 | TM_0108 | -